RHEA:14113: polynucleotide 3'-phosphatase

Enzyme classification: EC 3.1.3.32, polynucleotide 3'-phosphatase
Equation: a 3'end (2'-deoxyribonucleotide 3'-phosphate)-DNA + H2O = a 3'-end 2'-deoxyribonucleotide-DNA + phosphate
Left side:
- a 3'end (2'-deoxyribonucleotide 3'-phosphate)-DNA: GENERIC:13864; reactive part 3'-end deoxyribonucleotide 3'-phosphate residue (CHEBI:138147)
- H2O [water]: CHEBI:15377; formula H2O, charge 0; SMILES O
Right side:
- a 3'-end 2'-deoxyribonucleotide-DNA: GENERIC:13863; reactive part 3'-end deoxyribonucleotide residue (CHEBI:138148)
- phosphate [hydrogenphosphate]: CHEBI:43474; formula HO4P, charge -2; SMILES O=P([O-])([O-])O
Reaction SMILES (left to right): *[C@H]1C[C@H](OP(=O)([O-])[O-])[C@@H](COP(*)(=O)[O-])O1.[H]O[H]>>*[C@H]1C[C@H](O)[C@@H](COP(*)(=O)[O-])O1.O=P([O-])([O-])O
Status: approved, chemically balanced.
Gene Ontology function: GO:0046403 polynucleotide 3'-phosphatase activity
Cross-references: EcoCyc RXN-20426; MetaCyc RXN-20426; KEGG R02248

Enzymes curated in Swiss-Prot (7 proteins, 7 organisms):
- Arabidopsis thaliana (Mouse-ear cress): ZDP, Polynucleotide 3'-phosphatase ZDP (Q84JE8; experimental; PMID:11948185)
- Homo sapiens (Human): PNKP, Bifunctional polynucleotide phosphatase/kinase (Q96T60; experimental; PMID:10446192, PMID:10446193)
- Saccharomyces cerevisiae (strain ATCC 204508 / S288c) (Baker's yeast): TPP1, Polynucleotide 3'-phosphatase (Q03796; experimental; PMID:11278831)
- Schizosaccharomyces pombe (strain 972 / ATCC 24843) (Fission yeast): pnk1, Bifunctional polynucleotide phosphatase/kinase (O13911; physiological direction left-to-right; experimental; PMID:11729194)
- Acanthamoeba polyphaga mimivirus (APMV): MIMI_L469, Putative bifunctional polynucleotide phosphatase/kinase (Q5UQD2)
- Mus musculus (Mouse): Pnkp, Bifunctional polynucleotide phosphatase/kinase (Q9JLV6; by similarity)
- Saccharomyces mikatae (Yeast): TPP1, Polynucleotide 3'-phosphatase (Q9HET9)

Literature: PMID:11948185, PMID:4289819
